4-Hydroxy-3-methoxyphenyl-beta-hydroxypropionyl-CoA (cpd04511) in ModelSEED biochemistry

formula C31H42N7O20P3S, charge -4, mass 958.0; SMILES COc1cc(C(O)CC(=O)SCCNC(=O)CCNC(=O)[C@H](O)C(C)(C)COP(=O)([O-])OP(=O)([O-])OC[C@H]2O[C@@H](n3cnc4c(N)ncnc43)[C@H](O)[C@@H]2OP(=O)([O-])[O-])ccc1O; InChIKey SDNPOBCYTJKZSD-XWQDBIPASA-J

Synonyms: 3'-phosphoadenosine 5'-{3-[(3R)-3-hydroxy-4-({3-[(2-{[3-hydroxy-3-(4-hydroxy-3-methoxyphenyl)propanoyl]sulfanyl}ethyl)amino]-3-oxopropyl}amino)-2,2-dimethyl-4-oxobutyl] diphosphate}; 3-Hydroxy-3-(4-hydroxy-3-methoxyphenyl)propionyl-CoA; 3-hydroxy-3-(4-hydroxy-3-methoxyphenyl)propanoyl-CoA; 3-hydroxy-3-(4-hydroxy-3-methoxyphenyl)propanoyl-CoA tetraanion; 3-hydroxy-3-(4-hydroxy-3-methoxyphenyl)propionyl-CoA; 4-Hydroxy-3-methoxyphenyl-beta-hydroxypropanoyl-CoA; 4-hydroxy-3-methoxyphenyl-3-hydroxypropionyl-CoA; 4-hydroxy-3-methoxyphenyl-beta-hydroxypropanoyl-CoA

KEGG C07303; MetaCyc CPD-11881; ChEBI 58004

Formed in:
- H2O + Feruloyl-CoA <=> 4-Hydroxy-3-methoxyphenyl-beta-hydroxypropionyl-CoA (rxn04024, EC 4.2.1.101)
Consumed in:
- 4-Hydroxy-3-methoxyphenyl-beta-hydroxypropionyl-CoA <=> Acetyl-CoA + Vanillin (rxn04025, EC 4.1.2.41)